Reaction: TorD + N-MocA-C-MobA <-> Enzyme-ligand complex (SABIO-RK)

Escherichia coli: molybdenum cofactor cytidylyltransferase (EC 2.7.7.76), torD (P36662), mobA (P32173), mocA (Q46810). Source: Molybdopterin dinucleotide biosynthesis in Escherichia coli: identification of amino acid residues of molybdopterin dinucleotide transferases that determine specificity for binding of guanine or cytosine nucleotides (PMID 21081498).
  TorD + N-MocA-C-MobA => Enzyme-ligand complex